felinine and 3-methyl-3-sulfanylbutan-1-ol biosynthesis (MetaCyc pathway; reactions matched in BKMS-react)

1. 3-(glutathion-S-yl)-(3-methyl)butanol + H2O = S-(3-methylbutan-3-yl)-L-cysteinylglycine + L-glutamate
   enzyme: glutathione gamma-glutamate hydrolase (EC 3.4.19.13) [Homo sapiens GGT1, GGT3P, GGT5, GGT6, GGT7; Mus musculus Ggt1, Ggt5, Ggt6, Ggt7; Saccharomyces cerevisiae S288C ECM38; Escherichia coli K-12 ggt; Arabidopsis thaliana GGT1, GGT2, GGT3; Bacillus subtilis subsp. subtilis str. 168 ggt, ywrD]
   note: natural substrates
   ids: MetaCyc RXN-19732
2. S-(3-methylbutan-3-yl)-L-cysteinylglycine + H2O = felinine + glycine
   enzyme: carboxylesterase (EC 3.1.1.1) [Homo sapiens CES1, CES2, CES3, CES5A, OVCA2; Mus musculus Ces1c, Ces1d, Ces1e, Ces1f, Ces1, Ces3a, Ces3b, Ces5a, Ovca2; Escherichia coli K-12 frsA; Arabidopsis thaliana CXE11, CXE12, CXE13, CXE16, CXE17, CXE18, CXE1, CXE20, CXE2, CXE3, CXE4, CXE5; Bacillus subtilis subsp. subtilis str. 168 est, nap, ybfK]; cysteinylglycine-S-conjugate dipeptidase (EC 3.4.13.23) [Homo sapiens LAP3; Mus musculus Lap3]
   note: natural substrates
   ids: MetaCyc RXN-19731; SABIO-RK 12672
3. felinine = 3-methyl-3-sulfanylbutan-1-ol + 2-aminoprop-2-enoate
   enzyme: no enzyme assigned
   note: natural substrates
   ids: MetaCyc RXN-19546
4. 2-aminoprop-2-enoate = 2-iminopropanoate
   enzyme:  (EC SPONTANEOUS); tryptophanase (EC 4.1.99.1) [Escherichia coli K-12 tnaA]; tyrosine phenol-lyase (EC 4.1.99.2); L-serine ammonia-lyase (EC 4.3.1.17) [Homo sapiens SDS, SDSL, SRR; Mus musculus Sds, Sdsl, Srr; Saccharomyces cerevisiae S288C CHA1, SDL1, YIL168W; Escherichia coli K-12 sdaA, sdaB, tdcB, tdcG; Arabidopsis thaliana SR; Bacillus subtilis subsp. subtilis str. 168 sdaAA, sdaAB]; cysteine-S-conjugate beta-lyase (EC 4.4.1.13) [Homo sapiens KYAT1, KYAT3; Mus musculus Kyat1, Kyat3; Saccharomyces cerevisiae S288C IRC7, STR3; Escherichia coli K-12 malY, metC; Arabidopsis thaliana At3g57050; Bacillus subtilis subsp. subtilis str. 168 patB, metC]; L-cysteate sulfo-lyase (EC 4.4.1.25); L-cysteine desulfidase (EC 4.4.1.28) [Escherichia coli K-12 metC; Arabidopsis thaliana LCD]; L-cystine beta-lyase (EC 4.4.1.35) [Arabidopsis thaliana CORI3]
   note: natural substrates
   ids: MetaCyc RXN-15124; BRENDA BR50834
5. 2-iminopropanoate + H2O = pyruvate + NH3
   enzyme: 2-iminobutanoate/2-iminopropanoate deaminase (EC 3.5.99.10) [Homo sapiens RIDA; Mus musculus Rida; Escherichia coli K-12 ridA; Arabidopsis thaliana RIDA; Bacillus subtilis subsp. subtilis str. 168 ridA]; tryptophanase (EC 4.1.99.1) [Escherichia coli K-12 tnaA]; tyrosine phenol-lyase (EC 4.1.99.2); L-serine ammonia-lyase (EC 4.3.1.17) [Homo sapiens SDS, SDSL, SRR; Mus musculus Sds, Sdsl, Srr; Saccharomyces cerevisiae S288C CHA1, SDL1, YIL168W; Escherichia coli K-12 sdaA, sdaB, tdcB, tdcG; Arabidopsis thaliana SR; Bacillus subtilis subsp. subtilis str. 168 sdaAA, sdaAB]; cysteine-S-conjugate beta-lyase (EC 4.4.1.13) [Homo sapiens KYAT1, KYAT3; Mus musculus Kyat1, Kyat3; Saccharomyces cerevisiae S288C IRC7, STR3; Escherichia coli K-12 malY, metC; Arabidopsis thaliana At3g57050; Bacillus subtilis subsp. subtilis str. 168 patB, metC]; L-cysteate sulfo-lyase (EC 4.4.1.25); L-cysteine desulfidase (EC 4.4.1.28) [Escherichia coli K-12 metC; Arabidopsis thaliana LCD]; L-cystine beta-lyase (EC 4.4.1.35) [Arabidopsis thaliana CORI3]
   note: natural substrates
   ids: MetaCyc RXN-15127; BRENDA BR50835
Gene names in square brackets are Swiss-Prot proteins with that EC number.